HSD17B14 (hydroxysteroid (17-beta) dehydrogenase 14)
Signalling relations curated in SPIKE. Organism: Homo sapiens.

- Interacts with: DDIT3 (IP) [PMID 16189514]; NUDT18 (Y2H) [PMID 16189514, 17145710]; NTAQ1 (Y2H) [PMID 16189514, 17145710]; HSD17B14 (Y2H) [PMID 16189514]; HSD17B14 (Y2H) [PMID 16189514]; PSMA1 (Y2H) [PMID 19060904]; NUDT21 (Y2H) [PMID 17145710]